Reaction: UDPglucuronate + Androstanediol <-> UDP + Androstanediol glucuronide (SABIO-RK)

Canis familiaris: glucuronosyltransferase (EC 2.4.1.17), UGT2B31 (Q6K1J1). Source: Cloning and characterisation of the first drug-metabolising canine UDP-glucuronosyltransferase of the 2B subfamily (PMID 12694866).
  - UDPglucuronate + Androstanediol => UDP + Androstanediol glucuronide; tissue liver; rate law Michaelis-Menten; recombinant; pH 7.4, 37 °C; concentration(UDPglucuronate) 0.002 M, concentration(Androstanediol) 0 to 0.0005 M, Vmax 8.833e-10 to 1.25e-09 mol s^-1 g^-1, concentration(unknown compound) 0.005 to 0.03 mg/ml, Vmax/Km(Androstanediol) 7.333e-05 to 9e-05 l g^-1 s^-1, Km(Androstanediol) 1.2e-05 to 1.4e-05 M
Homo sapiens: glucuronosyltransferase (EC 2.4.1.17), UGT2B7 (P16662). Source: Cloning and characterisation of the first drug-metabolising canine UDP-glucuronosyltransferase of the 2B subfamily (PMID 12694866).
  - Androstanediol + UDPglucuronate => Androstanediol glucuronide + UDP; tissue liver; rate law Michaelis-Menten; recombinant; pH 7.4, 37 °C; concentration(Androstanediol) 0 to 0.0005 M, Vmax/Km(Androstanediol) 0.0001183 to 0.000165 l g^-1 s^-1, concentration(UDPglucuronate) 0.002 M, Vmax 2.4e-09 to 2.467e-09 mol s^-1 g^-1, concentration(unknown compound) 0.005 to 0.03 mg/ml, Km(Androstanediol) 1.5e-05 to 2e-05 M